ULK2
Type: protein
Organism: Homo sapiens
Identifier: Q8IYT8
Protein name: Serine/threonine-protein kinase ULK2

Targets:
1. ULK2 up-regulates ATG13 by phosphorylation. PMID 19225151
2. ULK2 up-regulates the activity of DENND3 by phosphorylation at Ser472, Ser490. PMID 25925668
3. ULK2 up-regulates the activity of HK1 by phosphorylation at Ser364, Ser124. PMID 27153534
4. ULK2 up-regulates the activity of RB1CC1 by phosphorylation. PMID 33135781
5. ULK2 down-regulates AMPK (complex) by phosphorylation. PMID 21460634
6. ULK2 down-regulates the activity of ENO1 by phosphorylation at Ser282, Ser115. PMID 27153534
7. ULK2 down-regulates the activity of FBP1 by phosphorylation at Ser63, Ser88. PMID 27153534
8. ULK2 down-regulates the activity of PFKM by phosphorylation at Ser762, Ser74. PMID 27153534
9. ULK2 down-regulates PRKAA2 by phosphorylation; target in AMPK. PMID 21460634
10. ULK2 down-regulates PRKAB1 by phosphorylation; target in AMPK. PMID 21460634
11. ULK2 down-regulates PRKAG3 by phosphorylation; target in AMPK. PMID 21460634